# Encorafenib Predicted Metabolism Pathway (SMP0174866)

Organism: Homo sapiens
Category: Metabolic

## Description
Metabolites of Encorafenib are predicted with biotransformer.

## Proteins
Cytochrome P450 3A4 (CYP3A4, P08684)

## Compounds and other labels in the diagram
Liver

## References
PMID 35536252, PMID 11181494, PMID 3460094, PMID 3267210